Ortholog: NCK adaptor protein 1
KEGG ortholog K07365
Symbol: NCK1

[Pathways]
  ErbB signaling pathway (map04012)
  Axon guidance (map04360)
  IgSF CAM signaling (map04517)
  T cell receptor signaling pathway (map04660)
  Pathogenic Escherichia coli infection (map05130)

[Genes in model organisms]
  Homo sapiens (human): NCK1, NCK2
  Mus musculus (house mouse): Nck1
  Rattus norvegicus (rat): Nck1
  Danio rerio (zebrafish): nck1b, nck1a

[Cross-references]
  GO: 0005070

[References]
  Lettau M et al. The adapter protein Nck: role of individual SH3 and SH2 binding modules for protein interactions in T lymphocytes. Protein Sci 19:658-69 (2010) doi:10.1002/pro.334
  Latreille M and Larose L. Nck in a complex containing the catalytic subunit of protein phosphatase 1 regulates eukaryotic initiation factor 2alpha signaling and cell survival to endoplasmic reticulum stress. J Biol Chem 281:26633-44 (2006) doi:10.1074/jbc.M513556200
